Rn4.5s (MGI:MGI:97946)
GO-CAM causal activity model. Organism: Mus musculus.

Annotated activities:
- Rn4.5s has no recorded biological process [GO_REF:0000015]
- Rn4.5s has poly(A) binding [PMID 2431280]
Other statements:
- Rn4.5s (located in cytosol) [PMID 2431280]